# SURF4-ZFYVE27 complex

Organism: Homo sapiens
Source: CORUM
Cell line: HeLa cells
Purification: coimmunoprecipitation
Reference: PMID 21976701

Protrudin is a membrane protein that regulates polarized vesicular trafficking in neurons (PMID:24668814). It serves as an adaptor molecule that connects KIF5 and its cargoes in vesicular transport during process formation. Protrudin facilitated the interaction of KIF5 with Rab11, VAP-A and -B, Surf4, and RTN3, suggesting that protrudin serves as an adaptor protein and that the protrudin-KIF5 complex contributes to the transport of these proteins in neurons. The binding of Surf4 and protrudin was also confirmed in a coimmunoprecipitation assay.

Subunits (2):
- SURF4 (surfeit 4): Surfeit locus protein 4
- ZFYVE27 (zinc finger FYVE-type containing 27): Protrudin

Synonyms: SPG33-SURF4 complex; Protrudin-SURF4 complex
Functions: endoplasmic reticulum; vesicle-mediated transport
Disease: The protrudin gene (ZFYVE27) is mutated in a subset of individuals with hereditary spastic paraplegia (HSP), and protrudin is therefore also referred to as spastic paraplegia 33 (SPG33). It is suggested that protrudin contributes to the regulation of ER morphology and function, and that its deregulation by mutation is a causative defect in HSP (PMID:24668814).
